ω-sulfo-II-dihydromenaquinone-9 biosynthesis

Organisms with evidence: Mycobacterium tuberculosis H37Rv
Source: MetaCyc
The source copy stores no step order; order and directions below are inferred from shared metabolites.

Steps:
1. β-dihydromenaquinone-9 + 2 reduced ferredoxin [iron-sulfur] cluster + oxygen + 2 H+ => ω-hydroxy-β-dihydromenaquinone-9 + H2O + 2 oxidized ferredoxin [iron-sulfur] cluster (EC 1.14.15.27; RXN-16853)
   enzyme: β-dihydromenaquinone-9 ω-hydroxylase [Mycobacterium tuberculosis], encoded by cyp128 (Rv2268c)
2. ω-hydroxy-β-dihydromenaquinone-9 + 3'-phosphoadenylyl-sulfate => ω-sulfo-β-dihydromenaquinone-9 + adenosine 3',5'-bisphosphate + H+ (EC 2.8.2.40; RXN-16854)
   enzyme: ω-hydroxy-β-dihydromenaquinone-9  sulfotransferase [Mycobacterium tuberculosis], encoded by stf3 (Rv2267c)

Genes (2): cyp128, stf3

Identifier: PWY-7781
Synonyms: ω-sulfo-II-dihydromenaquinone-9 biosynthesis; S881 biosynthesis
Pathway class: Quinol and Quinone Biosynthesis
Expected taxonomic range: Mycobacteriaceae
